Pathway: AMP biosynthesis via de novo pathway
Organism: Vibrio vulnificus (strain YJ016)

Class: Purine metabolism

Sub-pathway: AMP from IMP
Step 1 of 2: Adenylosuccinate synthetase, gene purA (VV3066), UniProt Q7MH07, EC 6.3.4.4
  IMP + L-aspartate + GTP = N(6)-(1,2-dicarboxyethyl)-AMP + GDP + phosphate + 2 H(+) [RHEA:15753]
  Cofactors: Mg(2+)
  Location: Cytoplasm
  Function: Plays an important role in the de novo pathway of purine nucleotide biosynthesis. Catalyzes the first committed step in the biosynthesis of AMP from IMP.
  Evidence for the pathway: by sequence model
